EVL: pathway-derived functional interactions
Reactome functional interaction network. Organism: Homo sapiens.

- EVL is acted on by [expression control] EP300, MEF2A, PAX5, RXRA, TCF12, ZEB1.
- EVL is functionally linked, without direction, to [same complex, shared input] ACTB, ACTG1, DIAPH1, RHOA, ROBO1, SLIT2.
- EVL is functionally linked, without direction, to [shared input] MRTFA.